Candidate Homo sapiens genes, from OCR of the figure and alias matching: AGER, MOK, NFKB1, IKBKB, MAPK1, MAPK3, MAPK11, MAPK12, MAPK13, MAPK14, MAPK8, MAPK9, MAPK10, HMGB1, TNF, IL1B

Caption: RAGE regulates the MAPK/NF-κB signaling pathway. After binding to the ligand, RAGE phosphorylates its downstream MAPK and activates NF-κB protein. NF-κB enters the nucleus to promote the transcriptional expression of inflammatory factors. Abbreviations: AGEs: advanced glycation end products; HMGB1: high-mobility group protein 1; RAGE: receptor for advanced glycation end products; MAPK: mitogen-activated protein kinase; NF-κB: nuclear factor kappa-B; TNF-α: tumor necrosis factor α; IL-1β: interleukin-1β.
Paper: Receptor for Advanced Glycation End Products (RAGE): A Pivotal Hub in Immune Diseases. Qing Yue, et al. Molecules. 2022 Aug;27(15):4922. PMC9370360, F2
Pathway figure: Receptor for Advanced Glycation End Products (RAGE): A Pivotal Hub in Immune Diseases
